Organism: Homo sapiens
Source: CollecTRI
Content: signed transcription factor to target gene interactions collected from curated and text-mined resources

Activated targets (3):
- ASF1B (anti-silencing function 1B histone chaperone): TFactS; PMID 17328667
- FGFR2 (fibroblast growth factor receptor 2): ExTRI, NTNU curated; PMID 12944911
- FSHR (follicle stimulating hormone receptor): ExTRI, GEREDB, NTNU curated, TRRUST; PMID 11883315

Repressed targets (4):
- MYC (MYC proto-oncogene, bHLH transcription factor): NTNU curated, TRRUST; PMID 17132729
- DIRAS3 (DIRAS family GTPase 3): ExTRI, NTNU curated; PMID 16638845
- TERT (telomerase reverse transcriptase): ExTRI, NTNU curated; PMID 12368233
- CBX5 (chromobox 5): ExTRI, NTNU curated, SIGNOR; PMID 21374739

Targets with no sign in the literature, counted as activated by default (5):
- BRCA1 (BRCA1 DNA repair associated): HTRI; PMID 17106239
- DTL (denticleless E3 ubiquitin protein ligase adapter): ExTRI, NTNU curated; PMID 18213392
- E2F1 (E2F transcription factor 1): GEREDB; PMID 18385796
- LOXL2 (lysyl oxidase like 2): TRRUST; PMID 20012301
- MT1G (metallothionein 1G): HTRI; PMID 15735762

Transcription factor: E2F5 (E2F transcription factor 5)
